Possible Homo sapiens genes, matched automatically to the figure's text: CDH1, CTNNB1, CDK4, CCND1

Caption: Related mechanism diagram. In the combined AOM/DSS-induced CAC mouse model, due to continuous inflammatory stimulation and repeated tissue damage, the WNT pathway was activated. Cdh1 and Ctnnb1 no longer interacted leading to unstable intercellular adhesion junctions, abnormal epithelial proliferation, accelerated tissue repair, dysregulation of cell cycle G1/S restriction point control, and abnormal expression of key regulators Ccnd1 and CDK4.
Paper: Huangqin Tang Interference With Colitis Associated Colorectal Cancer Through Regulation of Epithelial Mesenchymal Transition and Cell Cycle. Xuran Ma, et al. Front Pharmacol. 2022;13:837217. PMC9020878, F12
Pathway figure: Huangqin Tang Interference With Colitis Associated Colorectal Cancer Through Regulation of Epithelial Mesenchymal Transition and Cell Cycle
